Organism: Homo sapiens
Source: CollecTRI2
Regulator class: DNA-binding transcription factor
Content: signed links from curated resources and from text mining of abstracts (ExTRI2); counts in brackets are statements of an increase or a decrease

Activated targets (1):
- EGR1 (early growth response 1): ExTRI2; PMID 35041407

Repressed targets (1):
- TFEB (transcription factor EB): ExTRI2; PMID 35041407

Regulator: ZNF512 (zinc finger protein 512)
